Source: MetaCyc pathway diagram

Processes:
1. daidzin + H2O => D-glucopyranose + daidzein
   catalysed by: isoflavone-7-O-glucoside β-glucosidase (inhibited by Hg2+)
2. NADPH + daidzein + H+ => NADP+ + (S)-dihydrodaidzein
   catalysed by: daidzein reductase
3. (S)-dihydrodaidzein + NADPH + H+ => (3R,4S)-tetrahydrodaidzein + NADP+
   catalysed by: dihydrodaidzein reductase
4. (3R,4S)-tetrahydrodaidzein + A(H2) => (S)-equol + A + H2O
   catalysed by: tetrahydrodaidzein reductase

The pathway described above is: daidzin and daidzein degradation

Identifier: PWY-6996
